A KEGG ortholog group

Pathways:
  ATP-dependent chromatin remodeling (map03082)

Diseases:
  Coffin-Siris syndrome (H01403)

Functional classification:
  KEGG Orthology (KO) > Brite Hierarchies > Protein families: genetic information processing > Chromosome and associated proteins
  Chromosome and associated proteins > Eukaryotic type > Chromatin remodeling factors > GBAF(ncBAF) complex

The ortholog described above: BRD4-interacting chromatin-remodeling complex-associated protein
KEGG ortholog K25612
Symbol: BICRA, GLTSCR1

Genes in model organisms:
  Homo sapiens (human): BICRA
  Mus musculus (house mouse): Bicra
  Rattus norvegicus (rat): Bicra
  Danio rerio (zebrafish): bicra

Cross-references:
  GO: 0140537

References:
  Alpsoy A and Dykhuizen EC. Glioma tumor suppressor candidate region gene 1 (GLTSCR1) and its paralog GLTSCR1-like form SWI/SNF chromatin remodeling subcomplexes. J Biol Chem 293:3892-3903 (2018) doi:10.1074/jbc.RA117.001065
